Bacterial biopolymers: from pathogenesis to advanced materials
Bacterial biopolymers: from pathogenesis to advanced materials. M. Fata Moradali, et al. Nat Rev Microbiol. 2020;18(4):195-210. PMC7223192, Fig. 4

Intermediates of central metabolism are diverted towards the provision of precursors for polymer synthesis. Four general mechanisms for the production of polysaccharides in bacteria are shown. Synthesis of some secreted non-repeating polysaccharides, such as alginate and cellulose, is mediated by multiprotein complexes, usually consisting of a polymerase, a copolymerase, carbohydrate-modifying enzymes and secretion subunits. The genes encoding such functionally related protein subunits are co-clustered in large operons, such as the alg and bcs operons. Some polysaccharides, such as xanthan, are produced through the Wzy-dependent polysaccharide synthesis mechanism. In this pathway the repeating sugar units and their linked lipid carriers are assembled by several glycosyltransferases at the cytoplasmic membrane, followed by flipping across the cytoplasmic membrane, the final polymerization step in the periplasm and secretion. However, the synthesis of some polysaccharides, such as hyaluronate, dextrans and levans, is less complex and is mediated by a single enzyme. Dextrans and levans are synthesized outside the cell by sugar transferases that convert disaccharides into polysaccharides and use the energy that is released by hydrolysis of the glycosidic bond of the disaccharides. Modification of secreted polysaccharides (for example, acetylation, deacetylation, epimerization and phosphoethanolamine (pEtN) addition) can occur during translocation of nascent polymers across the cell envelope. Polyhydroxyalkanoates (for example, polyhydroxybutyrate (PHB)) are synthesized by a polyhydroxyalkanoate synthase that coverts hydroxyacyl-CoA derivatives of central metabolism into intracellular polyesters. Enzymatic processes independent of ribosomal protein biosynthesis synthesize polyamides. Dashed lines indicate multiple enzymatic steps, a circled plus sign indicates positive correlation and a circled minus sign indicates negative correlation. ABC, ATP-binding cassette; CPS, capsular polysaccharide; FA, fatty acid de novo biosynthesis; Fru-6-P, fructose 6-phosphate; Glc, glucose; GlcA, glucuronic acid; GlcNAc, N-acetylglucosamine; Glc-1-P, glucose 1-phosphate; Glc-6-P, glucose 6-phosphate; KDPG, 2-keto-3-deoxy-6-phosphogluconate pathway; LPS, lipopolysaccharide; ManA, mannuronic acid; polyP, polyphosphate; RBP, RNA-binding protein; SM, second messenger; sRNA small non-coding RNA; TCA, tricarboxylic acid; TCS, two-component system; TF, transcription factor.
